Gngt1 (MGI:MGI:109165)
Organism: Mus musculus
Type: Gene Ontology causal activity model

Annotated activities:
- Gngt1 has GTPase activity [sequence orthology: PMID 2122451]
- Gngt1 acts causally upstream of or within intracellular protein localization [mutant phenotype: PMID 18367617]
- Gngt1 acts causally upstream of or within phototransduction [mutant phenotype: PMID 18367617]
- Gngt1 acts causally upstream of or within G protein-coupled receptor signaling pathway [sequence orthology: PMID 2122451]
- Gngt1 acts causally upstream of or within eye photoreceptor cell development [mutant phenotype: PMID 18367617]
- Gngt1 acts causally upstream of or within cardiac muscle cell apoptotic process [sequence orthology: PMID 19723622]
- Gngt1 acts causally upstream of or within cellular response to hypoxia [sequence orthology: PMID 19723622]
Other statements:
- Gngt1 (part of heterotrimeric G-protein complex) [sequence orthology: PMID 2122451]